MNXR97647: DCDP transport via ATP antiport

Reaction: ATP [side 1] + dCDP [side 2] = ATP [side 2] + dCDP [side 1]
Mass and charge balanced. Transport between compartments.

The same reaction in each source database:
- BiGG DNDPt31m (DCDP transport via ATP antiport): ATP C10H12N5O13P3 [cytosol] + DCDP C9H12N3O10P2 [mitochondrion] = DCDP C9H12N3O10P2 [cytosol] + ATP C10H12N5O13P3 [mitochondrion]
- VMH DNDPt31m: ATP [mitochondrion] + dCDP [cytosol] => ATP [cytosol] + dCDP [mitochondrion]
